superpathway of L-alanine biosynthesis

Organism: Escherichia coli K-12 MG1655
Source: EcoCyc 27.1

Identifier: PWY0-1061
Pathway class: Alanine Biosynthesis
Sub-pathways: L-alanine biosynthesis II; L-alanine biosynthesis III; L-alanine biosynthesis I
Linked pathways: pyruvate -> glycolysis I (from glucose 6-phosphate); L-cysteine -> L-cysteine biosynthesis I; 3-methyl-2-oxobutanoate -> L-valine biosynthesis
Evidence: experimental

Summary:
L-alanine is an essential component of protein and peptidoglycan. The latter also contains about three molecules of D-alanine for every L-alanine. Only about 10 percent of the total alanine synthesized flows into peptidoglycan.

At least three pathways (alanine biosynthesis I, alanine biosynthesis II, and alanine biosynthesis III) contribute to the synthesis of alanine. Alanine biosynthesis I is established only by existence of the relevant enzymes. Its contribution to alanine synthesis remains speculative because alanine auxotrophs have not yet been isolated. Because alanine but not valine represses AvtA, its primary purpose is probably synthesis of L-alanine [PMID 396446, 7040341]. Existence of the Alanine biosyntheis II pathways rests on the evidence that glutamate-pyruvate aminotransferase acitivity is found in crude cell extracts; the enzymes has not been purified nor have mutant alleles of its designated encoding gene (alaB) been isolated [PMID 396446, 4146872]. The conversion can also be mediated as a side reaction of alanine racemase [PMID 9832621]. The alanine biosyntheis III pathway, mediated by cysteine desulfurase activity, which is required to donate sulfane sulfur for the synthesis of Fe-S clusters, thiamine, thionucleosides in tRNAs, biotin, lipoic acid, and molybdopterin [PMID 12382038], probably contributes only a minor amount of the cell's alanine requirement, as judged by the cell's total requirement for sulfane sulfur.

Reaction steps:
[L-alanine biosynthesis II]
1. L-glutamate + pyruvate <=> 2-oxoglutarate + L-alanine (EC 2.6.1.2; ALANINE-AMINOTRANSFERASE-RXN)
   enzyme: glutamate—pyruvate aminotransferase, encoded by alaB; evidence: experimental, PMID 2890623
   enzyme: glutamate—pyruvate aminotransferase, encoded by alaC (b2379); Km pyruvate 940 µM; evidence: experimental, PMID 20729367
   enzyme: glutamate—pyruvate aminotransferase, encoded by alaA (b2290); Km pyruvate 550 µM, L-alanine 4900 µM; evidence: experimental, PMID 20729367
[L-alanine biosynthesis III]
2. L-cysteine + an unsulfurated sulfur acceptor => L-alanine + S-sulfanyl-[sulfur-acceptor] (EC 2.8.1.7; RXN-12588)
   enzyme: cysteine desulfurase, encoded by iscS (b2530); evidence: experimental, PMID 8663056
[L-alanine biosynthesis I]
3. 3-methyl-2-oxobutanoate + L-glutamate <=> L-valine + 2-oxoglutarate (EC 2.6.1.42; BRANCHED-CHAINAMINOTRANSFERVAL-RXN)
   enzyme: valine transaminase, encoded by ilvE (b3770); cofactors: pyridoxal 5'-phosphate; Km 3-methyl-2-oxobutanoate 570 µM, 2-oxoglutarate 1280 µM, L-valine 3130 µM; evidence: experimental, PMID 378964
4. pyruvate + L-valine <=> L-alanine + 3-methyl-2-oxobutanoate (EC 2.6.1.66; VALINE-PYRUVATE-AMINOTRANSFER-RXN)
   enzyme: valine—pyruvate aminotransferase, encoded by avtA (b3572); cofactors: pyridoxal 5'-phosphate; inhibited by 3-chloro-L-alanine; evidence: experimental, PMID 4616947, 323243, 7040341, 3934143, 21597182. Note: The original experiments were performed with E. coli W strains [PMID 13034817].

Genes (7): alaB, alaC, alaA, iscS, ilvE, avtA, thiS
